HSP10 (SGD:S000005546)
Organism: Saccharomyces cerevisiae S288C
Type: Gene Ontology causal activity model

Annotated activities:
- HSP10 acts in chaperone-mediated protein complex assembly [PMID 7913473]
- HSP10 acts in protein refolding [PMID 9256426]
- HSP10 acts in protein import into mitochondrial intermembrane space [PMID 7913473]
- HSP10 acts in protein folding [PMID 7902576]
- HSP10 has obsolete unfolded protein binding [PMID 7902576]
- HSP10 has protein-folding chaperone binding; input HSP60 [PMID 9256426]
Other statements:
- HSP10 (located in mitochondrial matrix) [PMID 7903252]
- HSP10 (located in mitochondrion) [PMID 16823961]